MNXR180187: (Z)-phenylacetaldehyde-oxime hydro-lyase

Reaction: phenylacetonitrile (MNXM2709) + H2O (WATER) = phenylacetaldoxime (MNXM589138)
Not balanced or not checked.
Compounds:
- phenylacetonitrile (MNXM2709; chebi:25979), C8H7N, charge 0, SMILES N#CCC1=CC=CC=C1
- H2O (WATER; mnx:WATER), H2O, charge 0, SMILES [H]O[H]
- phenylacetaldoxime (MNXM589138; seedM:cpd29944)
EC numbers: 4.99.1.7 (Transferred entry: 4.8.1.4)

The same reaction in each source database:
- ModelSEED rxn32570 ((Z)-phenylacetaldehyde-oxime hydro-lyase; rxn951_r): phenylacetaldoxime = H2O + Benzyl cyanide
